RFFL (ring finger and FYVE like domain containing E3 ubiquitin protein ligase)
Homo sapiens, UbiBrowser, known E3 ligase substrates

E3 family: RING

Substrates (8):
- CASP10 (caspase 10): PMID 15069192
- CASP8 (caspase 8): PMID 15069192
- CFTR (CF transmembrane conductance regulator): RFFL retrieves the unfolded CFTR from the PM for lysosomal degradation by chaperone-independent K63-linked poly-ubiquitination; PMID 29503157
- PRR5L (proline rich 5 like): PMID 22609986
- RFFL (ring finger and FYVE like domain containing E3 ubiquitin protein ligase): Auto-ubiquitinated (in vitro) (By similarity)
- RIPK1 (receptor interacting serine/threonine kinase 1): PMID 18450452
- SFN (stratifin): PMID 22199232
- TP53 (tumor protein p53): CARPs physically interact with and ubiquitinate p53, targeting it for degradation in the absence of MDM2. Unlike MDM2 or other E3 ligases known to target p53, CARP1 and CARP2 appear to target phosphorylated p53 for ubiquitination and degradation.; PMID 17121812
